# hypothetical protein (PA0244)

Organism: Pseudomonas aeruginosa PAO1
Location: Cytoplasmic
General function: oxidation-reduction process
Specific function: shikimate 3-dehydrogenase (NADP+) activity

## Gene Ontology
Function: shikimate 3-dehydrogenase (NADP+) activity
Process: oxidation-reduction process